SKT5 (SGD:S000000157)
GO-CAM causal activity model. Organism: Saccharomyces cerevisiae S288C.

Annotated activities:
- SKT5 has enzyme activator activity; input CHS3 [mutant phenotype: PMID 9234668]
- SKT5 acts in chitin biosynthetic process [mutant phenotype: PMID 17142567]
Other statements:
- SKT5 (located in cellular bud neck) [direct assay: PMID 9314530]
- SKT5 (located in incipient cellular bud site) [direct assay: PMID 15470103]